Lactose degradation in Streptococcus pyogenes serotype M5 (strain Manfredo)

Class: Carbohydrate metabolism

Sub-pathway: D-galactose 6-phosphate and beta-D-glucose from lactose 6-phosphate
Step 1 of 1: 6-phospho-beta-galactosidase, gene lacG (SpyM51607), UniProt A2RGE8, EC 3.2.1.85
  a 6-phospho-beta-D-galactoside + H2O = D-galactose 6-phosphate + an alcohol [RHEA:24568]
  Evidence for the pathway: by sequence model
